SHH3 (SGD:S000004724)
GO-CAM causal activity model. Organism: Saccharomyces cerevisiae S288C.

Annotated activities:
- SHH3 has no recorded molecular function [GO_REF:0000015]
- SHH3 has no recorded biological process [GO_REF:0000015]
Other statements:
- SHH3 (located in mitochondrion) [PMID 26928762]